Pegaspargase (JAN/USAN/INN)
KEGG drug D05387
Also called: Oncaspar (TN)

## Efficacy
- Antineoplastic

## Diseases
- Acute lymphoblastic leukemia

## Classification
- Anatomical Therapeutic Chemical (ATC) classification > L ANTINEOPLASTIC AND IMMUNOMODULATING AGENTS > L01 ANTINEOPLASTIC AGENTS > L01X OTHER ANTINEOPLASTIC AGENTS > L01XX Other antineoplastic agents > L01XX24 Pegaspargase
- USP drug classification > Antineoplastics > Antineoplastics, Other > Antineoplastics, Miscellaneous > Pegaspargase
- Therapeutic category of drugs in Japan > 4  Agents affecting cellular function > 42  Antineoplastics > 429  Miscellaneous > 4299  Others
- New drug approvals in Europe [br08329.html] > European public assessment reports (EPAR) authorised medicine
- New drug approvals in Japan [br08318.html] > Drugs with new active ingredients
- New drug approvals in the USA, Europe and Japan [br08328.html] > Approval dates by FDA, EMA and PMDA

## Comment
- PEG-L-asparaginase [EC:3.5.1.1]
- Therapeutic category: 4299
- ATC code: L01XX24
- Product: D05387<JP/US>

## Cross-references
- CAS: 130167-69-0
- PubChem: 47207063
